Candidate Homo sapiens genes, from OCR of the figure and alias matching: ISG20, IRF9, ISG15, IRF3, IRF7

Caption: Therapeutic agents targeting ISGs. The JAK/STAT signaling pathway, activated by various stimuli, leads to the expression of ISGs such as ISG15, ISG20, and PKR, which have been implicated in various forms of kidney injury. ISG15 is associated with CKD, UUO, and AKI, while ISG20 plays a role specifically in AKI. PKR, which can be inhibited by imoxin, contributes to kidney injury in L-NAME-induced models. Targeting this pathway with JAK inhibitors like ruxolitinib and baricitinib offers promising therapeutic potential by disrupting the cascade that leads to ISG expression and subsequent renal damage. These findings highlight the importance of ISGs as therapeutic targets and underscore the potential of pathway-specific inhibitors in mitigating kidney injury and fibrosis
Paper: Interferon-Stimulated Genes: Novel Targets in Renal Pathogenesis. Meng Jia, et al. Kidney Dis (Basel). 2025;11(1). PMC12165645, F2
Pathway figure: Therapeutic agents targeting ISGs
